Relations of Homo sapiens ORAI1 in HumanCyc, through Pathway Commons
Pathway Commons derived these pairs by rule from the database's reactions. Any PMIDs belong to those reactions, and may not test the pair.

ORAI1 catalyses a step that follows the step catalysed by SLC24A1 [PMID 1309948, 1883394, 2457808, 2844759, 5961668, 6218823 and 73 more]; SLC8A3 [PMID 1309948, 1374913, 2457808, 2844759, 5961668, 6218823 and 54 more].
ORAI1 catalyses a step that precedes the step catalysed by SLC24A1 [PMID 1309948, 1883394, 2457808, 2844759, 5961668, 6218823 and 73 more]; SLC8A3 [PMID 1309948, 1374913, 2457808, 2844759, 5961668, 6218823 and 54 more].
ORAI1 controls transport of the chemical calcium(2+) [PMID 1309948, 2457808, 2844759, 5961668, 6218823, 8107964 and 49 more].